ANXA7: innate immunity interactions
Curated in InnateDB. Organism: Homo sapiens.

- ANXA7 interacts with ELAVL1 (physical association; ANXA7 rna). anti bait coimmunoprecipitation, epithelial cell, cervical cancer cell line, PMID 19322201
- LGALS3 interacts with ANXA7 (physical association). two hybrid, PMID 11839755; pull down, PMID 11839755